Organism: Mus musculus

Receptors in cell-cell communication lists:
[this ligand] (Gap junction alpha-1 protein): listed by Baccin 2020, CellChatDB v2, NeuronChatDB; GAP signalling; cell-cell contact; Gap-junction-protein; membrane ligand; curators' verdict: correct; PMID 32532966, 15094344, 12126230
Gja5 (Gap junction alpha-5 protein): listed by CellChatDB v2; GAP signalling; cell-cell contact; PMID 32532966, 15094344
Gja6 (Gap junction alpha-6 protein): listed by CellChatDB v2; GAP signalling; cell-cell contact; PMID 32532966, 15094344

Ligand: Gja1
Protein name: Gap junction alpha-1 protein